Organism: Lactobacillaceae
Source: RegPrecise 3
Regulator type: Transcription factor
Regulation mode: repressor
Genomes: Lactobacillus plantarum WCFS1 (2 genes); Pediococcus pentosaceus ATCC 25745 (2 genes); Lactobacillus sakei subsp. sakei 23K (1 genes); Lactobacillus brevis ATCC 367 (2 genes)
Most common sites: AAACATGTAATAAATTACATGATT, AATCATGTAATTTATTACATGTTT, AAACTTTTAAAACTTTAGATGACT, AAACATGTAATTAATTACATGATA, GAACATGTAATTAATTACATGTTT, AAACATGTAATTAATTACATGTTC

Regulated gene orthologs, most conserved first:
- padC (Phenolic acid decarboxylase (EC 4.1.1.-)): 4 of 4 genomes (lp_3665, PEPE_0491, LSA1701, LVIS_0213)
- padR (Phenolic acid stress response transcriptional regulator PadR, PadR family): 3 of 4 genomes (lp_3664, PEPE_0492, LVIS_0214)

Regulog: PadR - Lactobacillaceae
Biological process: Phenolic acid stress response
Effector: p-Coumaric acid; Ferulic acid
Regulator family: PadR
